MNXR161591: Phospholipid: diacylglycerol acyltransferase (14:0/20:4(5Z,8Z,11Z,14Z)/16:1(9Z))

Reaction: 1,2-Diacyl-sn-glycerol(14:0/20:4(5Z,8Z,11Z,14Z)) + Phosphatidylethanolamine(18:1(9Z)/16:1(9Z)) = Triacylglycerol (14:0/20:4(5Z,8Z,11Z,14Z)/16:1(9Z)) + 1-Oleoylglycerophosphoethanolamine (Delta 9)
Not balanced or not checked.

The same reaction in each source database:
- BiGG PLDAGAT_MYRS_ARA_HDE_PE_13_c (Phospholipid: diacylglycerol acyltransferase (14:0/20:4(5Z,8Z,11Z,14Z)/16:1(9Z))): 1-Acyl-sn-glycero-3-phosphoethanolamine (n-C18:1) + Triacylglycerol (14:0/20:4(5Z,8Z,11Z,14Z)/16:1(9Z)) = 1,2-Diacyl-sn-glycerol(14:0/20:4(5Z,8Z,11Z,14Z)) + Phosphatidylethanolamine(18:1(9Z)/16:1(9Z))
